Dnajc1 (MGI:MGI:103268)
Organism: Mus musculus
Type: Gene Ontology causal activity model

Annotated activities:
- Dnajc1 acts causally upstream of or within regulation of translation [direct assay: PMID 12065409]
- Dnajc1 acts causally upstream of or within protein folding [direct assay: PMID 12065409]
- Dnajc1 has protein binding; input Hspa5 [physical interaction: PMID 12065409]
- Dnajc1 has protein-folding chaperone binding [direct assay: PMID 12065409]
Other statements:
- Dnajc1 (located in endoplasmic reticulum) [direct assay: PMID 12065409]
- Dnajc1 (located in plasma membrane) [direct assay: PMID 22837305]